Vehicle Emissions (part 4 of 8)
Mus musculus, Comparative Toxicogenomics Database, MeSH D001335

- CCR6 protein affects the susceptibility to Vehicle Emissions (PMID 21906792)
- [Vehicle Emissions results in increased abundance of Particulate Matter] which results in increased expression of CD36 mRNA (PMID 31568751)
- [CD74 gene mutant form affects the susceptibility to Vehicle Emissions] which results in decreased expression of CD74 mRNA (PMID 21222557, 21222557)
- [Vehicle Emissions results in increased abundance of Particulate Matter] which results in increased expression of CD74 mRNA (PMID 31568751)
- Vehicle Emissions analog inhibits the reaction [Lipopolysaccharides results in increased expression of CD86 protein] (PMID 16890772)
- [Vehicle Emissions results in increased abundance of Particulate Matter] which results in decreased expression of CD9 mRNA (PMID 31568751)
- [CD93 gene mutant form affects the susceptibility to Vehicle Emissions] which results in decreased expression of CD93 mRNA (PMID 21222557, 21222557)
- Acetylcysteine inhibits the reaction [[Vehicle Emissions results in increased abundance of Particulate Matter] which results in increased expression of CDKN2A protein] (PMID 31551408)
- [Vehicle Emissions results in increased abundance of Particulate Matter] which results in increased expression of CDKN2A protein (PMID 31551408)
- [Vehicle Emissions co-treated with Endotoxins] affects the localization of CEBPB protein (PMID 11991888)
- [fumonisin B1 co-treated with Vehicle Emissions] results in increased expression of CERS2 mRNA (PMID 27376354)
- [CFD gene mutant form affects the susceptibility to Vehicle Emissions] which results in decreased expression of CFD mRNA (PMID 21222557, 21222557)
- [Vehicle Emissions results in increased abundance of Particulate Matter] which results in increased expression of CFD mRNA (PMID 34609516)
- naringin inhibits the reaction [[Vehicle Emissions results in increased abundance of Particulate Matter] which results in decreased expression of CFTR mRNA] (PMID 31301536)
- naringin inhibits the reaction [[Vehicle Emissions results in increased abundance of Particulate Matter] which results in decreased expression of CFTR protein] (PMID 31301536)
- Roflumilast inhibits the reaction [[Vehicle Emissions results in increased abundance of Particulate Matter] which results in decreased expression of CFTR mRNA] (PMID 31301536)
- Roflumilast inhibits the reaction [[Vehicle Emissions results in increased abundance of Particulate Matter] which results in decreased expression of CFTR protein] (PMID 31301536)
- [Vehicle Emissions results in increased abundance of Particulate Matter] which results in decreased expression of CFTR mRNA (PMID 31301536)
- [Vehicle Emissions results in increased abundance of Particulate Matter] which results in decreased expression of CFTR protein (PMID 31301536)
- [lipopolysaccharide, E coli O55-B5 co-treated with Vehicle Emissions] results in increased expression of CH25H mRNA (PMID 15522845)
- [Vehicle Emissions results in increased abundance of Particulate Matter] which results in decreased expression of CHAT mRNA (PMID 34429070)
- [Vehicle Emissions results in increased abundance of Particulate Matter] which results in decreased expression of CHI3L3 mRNA (PMID 31568751)
- [Vehicle Emissions results in increased abundance of Particulate Matter] which results in increased expression of CHODL mRNA (PMID 34429070)
- [Vehicle Emissions results in increased abundance of Particulate Matter] which affects the expression of CLCA2 mRNA (PMID 36293318)
- [Vehicle Emissions results in increased abundance of Particulate Matter] which affects the expression of CLDN34-PS mRNA (PMID 36293318)
- Dietary Fats promotes the reaction [[Gasoline co-treated with Vehicle Emissions] results in decreased expression of CLDN5 protein] (PMID 31132127)
- [Gasoline co-treated with Vehicle Emissions] results in decreased expression of CLDN5 protein (PMID 31132127)
- Gonadal Hormones deficiency inhibits the reaction [Vehicle Emissions results in decreased expression of CLDN5 protein] (PMID 33373663)
- [Vehicle Emissions results in increased abundance of Particulate Matter] which results in increased expression of CLEC4N mRNA (PMID 31568751)
- [CLIC4 gene mutant form affects the susceptibility to Vehicle Emissions] which results in decreased expression of CLIC4 mRNA (PMID 21222557, 21222557)
- [CLU gene mutant form affects the susceptibility to Vehicle Emissions] which results in decreased expression of CLU mRNA (PMID 21222557, 21222557)
- [Vehicle Emissions results in increased abundance of Particulate Matter] which results in increased expression of CNTNAP3 mRNA (PMID 34429070)
- [Vehicle Emissions results in increased abundance of Particulate Matter] which results in decreased expression of CORO1A mRNA (PMID 31568751)
- [Vehicle Emissions results in increased abundance of Particulate Matter] which results in decreased expression of COX6C mRNA (PMID 31568751)
- [CPNE5 gene mutant form affects the susceptibility to Vehicle Emissions] which results in increased expression of CPNE5 mRNA (PMID 21222557, 21222557)
- [Vehicle Emissions results in increased abundance of Particulate Matter] which results in decreased expression of CPT1A mRNA (PMID 30975218)
- [Vehicle Emissions results in increased abundance of Particulate Matter] which results in decreased expression of CPT1B mRNA (PMID 30975218)
- [Vehicle Emissions co-treated with lipoteichoic acid] results in increased expression of CREB1 mRNA (PMID 19653804)
- [Vehicle Emissions results in increased abundance of Particulate Matter] which results in decreased expression of CRIP1 mRNA (PMID 31568751)
- CSF2 protein results in increased susceptibility to Vehicle Emissions (PMID 10550748)
- [Vehicle Emissions results in increased abundance of Particulate Matter] which results in increased expression of CSTB mRNA (PMID 31568751)
- [Vehicle Emissions results in increased abundance of Particulate Matter] which results in decreased expression of CTSB mRNA (PMID 36246901)
- [Vehicle Emissions results in increased abundance of Particulate Matter] which results in decreased expression of CTSC mRNA (PMID 31568751)
- [Vehicle Emissions results in increased abundance of Particulate Matter] which results in increased expression of CTSC mRNA (PMID 31568751)
- [Vehicle Emissions results in increased abundance of Particulate Matter] which results in decreased expression of CTSK mRNA (PMID 36246901)
- [Vehicle Emissions results in increased abundance of Particulate Matter] which results in decreased expression of CTSL mRNA (PMID 36246901)
- Rosmarinic Acid inhibits the reaction [Vehicle Emissions results in increased expression of CXCL1 protein] (PMID 12684091)
- TLR4 protein affects the reaction [Vehicle Emissions results in increased expression of CXCL1 protein] (PMID 16254717)
- Vehicle Emissions analog inhibits the reaction [lipopolysaccharide, E coli O55-B5 results in increased expression of CXCL1 protein] (PMID 12832678)
- Vehicle Emissions analog promotes the reaction [lipopolysaccharide, E coli O55-B5 results in increased expression of CXCL1 protein] (PMID 12832678)
- Vehicle Emissions inhibits the reaction [Lipopolysaccharides results in increased expression of CXCL1 mRNA] (PMID 17076685)
- Vehicle Emissions inhibits the reaction [Lipopolysaccharides results in increased expression of CXCL1 protein] (PMID 17076685)
- Vehicle Emissions promotes the reaction [lipopolysaccharide, E coli O55-B5 results in increased expression of CXCL1 protein] (PMID 11991888)
- [Vehicle Emissions results in increased abundance of Ozone] which results in increased expression of CXCL1 mRNA (PMID 21355040)
- Vehicle Emissions promotes the reaction [lipopolysaccharide, E coli O55-B5 results in increased expression of CXCL10 mRNA] (PMID 15522845)
- [CXCL2 gene mutant form affects the susceptibility to Vehicle Emissions] which results in decreased expression of CXCL2 mRNA (PMID 21222557, 21222557)
- [Vehicle Emissions results in increased abundance of Particulate Matter] which results in increased expression of CXCL2 mRNA (PMID 31568751)
- CYBB protein affects the susceptibility to [Vehicle Emissions results in increased abundance of Particulate Matter] (PMID 33222683)
- [CYBB protein affects the susceptibility to [Vehicle Emissions results in increased abundance of Particulate Matter]] which affects the expression of TNF mRNA (PMID 33222683)
- CYBB protein results in increased susceptibility to Vehicle Emissions (PMID 15319363)
- [Vehicle Emissions analog co-treated with Coal Tar analog co-treated with Tobacco Smoke Pollution analog] results in increased expression of CYP1A1 mRNA (PMID 22935520, 23274566)
- [Vehicle Emissions analog co-treated with Coal Tar analog] results in increased expression of CYP1A1 mRNA (PMID 22935520, 23274566)
- [Vehicle Emissions results in increased abundance of Particulate Matter] which affects the expression of CYP1A1 mRNA (PMID 25389146)
- [Vehicle Emissions results in increased abundance of Particulate Matter] which results in increased expression of CYP1A1 mRNA (PMID 24365139)
- [Vehicle Emissions results in increased abundance of Particulate Matter] which results in increased expression of CYP1A1 protein (PMID 25389146)
- [Vehicle Emissions analog co-treated with Coal Tar analog co-treated with Tobacco Smoke Pollution analog] results in increased expression of CYP1B1 mRNA (PMID 22935520, 23274566)
- [Vehicle Emissions analog co-treated with Coal Tar analog] results in increased expression of CYP1B1 mRNA (PMID 22935520, 23274566)
- [Vehicle Emissions results in increased abundance of Particulate Matter] which results in decreased expression of CYP1B1 protein (PMID 25389146)
- [Vehicle Emissions results in increased abundance of Particulate Matter] which results in increased expression of CYP1B1 mRNA (PMID 24365139, 25389146)
- [Vehicle Emissions results in increased abundance of Particulate Matter] which results in increased expression of CYP2B10 mRNA (PMID 34429070)
- [Vehicle Emissions results in increased abundance of Particulate Matter] which affects the expression of CYP2B13 mRNA (PMID 36293318)
- [Vehicle Emissions results in increased abundance of Particulate Matter] which results in increased expression of CYP2E1 mRNA (PMID 34609516)
- [Vehicle Emissions results in increased abundance of Particulate Matter] which results in increased expression of CYP4A14 mRNA (PMID 34609516)
- [Vehicle Emissions results in increased abundance of Particulate Matter] which results in increased expression of DAGLA mRNA (PMID 36246901)
- DAPP1 protein affects the susceptibility to Vehicle Emissions (PMID 31869344)
- [Vehicle Emissions results in increased abundance of Particulate Matter] which results in decreased expression of DBP mRNA (PMID 31568751)
- [Vehicle Emissions results in increased abundance of Particulate Matter] which results in increased expression of DCHS2 mRNA (PMID 34429070)
- [Vehicle Emissions results in increased abundance of Particulate Matter] which results in increased expression of DCN mRNA (PMID 34429070)
- [Fatty Acids, Omega-3 deficiency co-treated with Vehicle Emissions] results in increased expression of DHCR7 mRNA (PMID 29175182)
- [lipopolysaccharide, E coli O55-B5 co-treated with Vehicle Emissions] results in increased expression of DLG5 mRNA (PMID 15522845)
- [Vehicle Emissions results in increased abundance of Particulate Matter] which results in decreased expression of DLK1 mRNA (PMID 34429070)
- [Vehicle Emissions results in increased abundance of Particulate Matter] which results in increased expression of DMPK mRNA (PMID 36246901)
- [DMRT1 gene mutant form affects the susceptibility to Vehicle Emissions] which results in increased expression of DMRT1 mRNA (PMID 21222557, 21222557)
- [Vehicle Emissions results in increased abundance of Particulate Matter] which results in increased expression of DNER mRNA (PMID 34429070)
- [Vehicle Emissions results in increased abundance of Particulate Matter] which results in decreased expression of DNM1 mRNA (PMID 36246901)
- Acetylcysteine inhibits the reaction [[Vehicle Emissions results in increased abundance of Particulate Matter] which results in decreased expression of DNMT3B protein] (PMID 31551408)
- [Vehicle Emissions results in increased abundance of Particulate Matter] which results in decreased expression of DNMT3B protein (PMID 31551408)
- [Vehicle Emissions results in increased abundance of Particulate Matter] which results in increased expression of DSC3 mRNA (PMID 34429070)
- [Vehicle Emissions results in increased abundance of Particulate Matter] which affects the expression of DSG1A mRNA (PMID 36293318)
- [Vehicle Emissions results in increased abundance of Particulate Matter] which results in increased expression of ECEL1 mRNA (PMID 34429070)
- [Vehicle Emissions results in increased abundance of Particulate Matter] which results in increased expression of EDNRB mRNA (PMID 31568751)
- [Vehicle Emissions results in increased abundance of Particulate Matter] which results in increased expression of EFHC2 mRNA (PMID 34609516)
- [Vehicle Emissions results in increased abundance of Particulate Matter] which results in increased expression of EHD1 mRNA (PMID 31568751)
- [Vehicle Emissions results in increased abundance of Particulate Matter] which results in decreased expression of ENC1 mRNA (PMID 31568751)
- [Vehicle Emissions results in increased abundance of Particulate Matter] which results in increased expression of EPHB6 mRNA (PMID 34429070)
- [ERBIN gene mutant form affects the susceptibility to Vehicle Emissions] which results in increased expression of ERBIN mRNA (PMID 21222557, 21222557)
- [Vehicle Emissions results in increased abundance of Particulate Matter] which affects the methylation of ERDR1X intron (PMID 30975218)
- [Vehicle Emissions results in increased abundance of Particulate Matter] which results in decreased expression of ERICH2 mRNA (PMID 34429070)
- [Vehicle Emissions results in increased abundance of Particulate Matter] which results in increased expression of ERMN mRNA (PMID 34429070)
- [Vehicle Emissions results in increased abundance of Particulate Matter] which results in increased expression of ERO1A mRNA (PMID 31568751)
- [[Ozone results in increased oxidation of Vehicle Emissions] which results in increased chemical synthesis of Aerosols] which results in decreased expression of ESR1 mRNA (PMID 25361045)
- [Vehicle Emissions results in increased abundance of Particulate Matter] which results in decreased expression of ETV1 mRNA (PMID 36246901)
- [Vehicle Emissions results in increased abundance of Particulate Matter] which affects the expression of ETV4 mRNA (PMID 30975218)
- [Vehicle Emissions results in increased abundance of Particulate Matter] which results in increased expression of EXOC3L mRNA (PMID 36246901)
- [Vehicle Emissions results in increased abundance of Particulate Matter] which results in increased expression of EYA4 mRNA (PMID 34429070)
- Acetylcysteine inhibits the reaction [[Vehicle Emissions results in increased abundance of Particulate Matter] which results in decreased expression of EZH2 protein] (PMID 31551408)
- [Vehicle Emissions results in increased abundance of Particulate Matter] which results in decreased expression of EZH2 protein (PMID 31551408)
- [Vehicle Emissions results in increased abundance of Particulate Matter] which results in decreased expression of FABP4 mRNA (PMID 31568751)
- [Vehicle Emissions results in increased abundance of Particulate Matter] which results in increased expression of FABP4 mRNA (PMID 31568751)
- [FABP6 gene mutant form affects the susceptibility to Vehicle Emissions] which results in increased expression of FABP6 mRNA (PMID 21222557, 21222557)
- [Vehicle Emissions results in increased abundance of Particulate Matter] which results in increased expression of FADS2B mRNA (PMID 34609516)
- [Vehicle Emissions results in increased abundance of Particulate Matter] which results in increased expression of FAP mRNA (PMID 34429070)
- [Vehicle Emissions results in increased abundance of Particulate Matter] which results in increased expression of FBXO40 mRNA (PMID 34609516)
- [Vehicle Emissions results in increased abundance of Particulate Matter] which results in decreased expression of FCGR4 mRNA (PMID 36246901)
- [Vehicle Emissions results in increased abundance of Particulate Matter] which results in increased expression of FGL2 mRNA (PMID 34429070)
- [Vehicle Emissions results in increased abundance of Particulate Matter] which results in increased expression of FIBCD1 mRNA (PMID 34429070)
- [Vehicle Emissions results in increased abundance of Particulate Matter] which results in increased expression of FIGN mRNA (PMID 34429070)
- 2-(2-amino-3-methoxyphenyl)-4H-1-benzopyran-4-one inhibits the reaction [Vehicle Emissions results in increased expression of FOSL1 mRNA] (PMID 14565943)
- 4-(4-fluorophenyl)-2-(4-hydroxyphenyl)-5-(4-pyridyl)imidazole inhibits the reaction [Vehicle Emissions results in increased expression of FOSL1 mRNA] (PMID 14565943)
- Dactinomycin inhibits the reaction [Vehicle Emissions results in increased expression of FOSL1 mRNA] (PMID 14565943)
- pyrazolanthrone inhibits the reaction [Vehicle Emissions results in increased expression of FOSL1 mRNA] (PMID 14565943)
- Vehicle Emissions promotes the reaction [FOSL1 protein binds to MMP9 promoter] (PMID 14565943)
- Vehicle Emissions results in increased expression of and results in increased activity of FOSL1 protein (PMID 14565943)
- [FSTL1 gene mutant form affects the susceptibility to Vehicle Emissions] which results in decreased expression of FSTL1 mRNA (PMID 21222557, 21222557)
- [Vehicle Emissions results in increased abundance of Particulate Matter] which results in increased expression of FUT4-PS1 mRNA (PMID 34609516)
- [FXYD5 gene mutant form affects the susceptibility to Vehicle Emissions] which results in decreased expression of FXYD5 mRNA (PMID 21222557, 21222557)
- [Vehicle Emissions results in increased abundance of Particulate Matter] which results in increased expression of FZD4 mRNA (PMID 36246901)
- NFE2L2 gene mutant form inhibits the reaction [Vehicle Emissions results in increased expression of G6PDX mRNA] (PMID 18614404)
- [Vehicle Emissions results in increased abundance of Particulate Matter] which results in increased expression of GABRA2 mRNA (PMID 34429070)
- [Vehicle Emissions results in increased abundance of Particulate Matter] which results in decreased expression of GABRA5 mRNA (PMID 38056096)
- [Vehicle Emissions results in increased abundance of Particulate Matter] which results in decreased expression of GABRB1 mRNA (PMID 38056096)
- [Vehicle Emissions results in increased abundance of Particulate Matter] which results in decreased expression of GABRB2 mRNA (PMID 38056096)
- [Vehicle Emissions results in increased abundance of Particulate Matter] which results in decreased expression of GABRB3 mRNA (PMID 38056096)
- [Vehicle Emissions results in increased abundance of Particulate Matter] which results in decreased expression of GABRB4 mRNA (PMID 38056096)
- [Vehicle Emissions results in increased abundance of Particulate Matter] which results in increased expression of GAD1 mRNA (PMID 34429070)
- [Vehicle Emissions results in increased abundance of Particulate Matter] which results in increased expression of GALNT10 mRNA (PMID 34429070)
- GATA3 protein affects the reaction [[Vehicle Emissions co-treated with Antigens, Dermatophagoides] results in increased expression of IL13 protein] (PMID 27315767)
- NFE2L2 gene mutant form inhibits the reaction [Vehicle Emissions results in increased expression of GCLC mRNA] (PMID 18614404)
- [Vehicle Emissions analog co-treated with Coal Tar analog co-treated with Tobacco Smoke Pollution analog] results in increased expression of GCLC mRNA (PMID 22935520)
- [Vehicle Emissions analog co-treated with Coal Tar analog] results in increased expression of GCLC mRNA (PMID 22935520)
- [Vehicle Emissions results in increased abundance of Particulate Matter] which affects the expression of GCLC protein (PMID 29709705)
- [Vehicle Emissions results in increased abundance of Particulate Matter] which results in increased expression of GCLC mRNA (PMID 22401859, 31568751)
- [Vehicle Emissions results in increased abundance of Particulate Matter] which results in increased expression of GCLC protein (PMID 22401859)
- GCLM gene mutant form affects the susceptibility to Vehicle Emissions (PMID 23808636)
- GCLM gene mutant form promotes the reaction [Vehicle Emissions results in increased expression of IL3 protein] (PMID 27865893)
- GCLM gene mutant form promotes the reaction [Vehicle Emissions results in increased expression of IL6 protein] (PMID 27865893)
- GCLM protein results in decreased susceptibility to Vehicle Emissions (PMID 21967497)
- NFE2L2 gene mutant form inhibits the reaction [Vehicle Emissions results in increased expression of GCLM mRNA] (PMID 18614404)
- [Vehicle Emissions results in increased abundance of Particulate Matter] which affects the expression of GCLM protein (PMID 29709705)
- [Vehicle Emissions results in increased abundance of Particulate Matter] which results in increased expression of GCLM mRNA (PMID 22401859, 31568751)
- [Vehicle Emissions results in increased abundance of Particulate Matter] which results in increased expression of GCLM protein (PMID 22401859)
- [GCNT3 gene mutant form affects the susceptibility to Vehicle Emissions] which results in increased expression of GCNT3 mRNA (PMID 21222557, 21222557)
- [Vehicle Emissions results in increased abundance of Particulate Matter] which results in decreased expression of GDA mRNA (PMID 31568751)
- [GDAP2 gene mutant form affects the susceptibility to Vehicle Emissions] which results in decreased expression of GDAP2 mRNA (PMID 21222557, 21222557)
- [Vehicle Emissions results in increased abundance of Particulate Matter] which results in increased expression of GDF15 mRNA (PMID 31568751)
- [GK2 gene mutant form affects the susceptibility to Vehicle Emissions] which results in increased expression of GK2 mRNA (PMID 21222557, 21222557)
- [Vehicle Emissions results in increased abundance of Particulate Matter] which affects the expression of GLIPR2 mRNA (PMID 30975218)
- [Vehicle Emissions results in increased abundance of Particulate Matter] which results in decreased expression of GMIP mRNA (PMID 36246901)
- [Vehicle Emissions results in increased abundance of Particulate Matter] which results in increased expression of GNA11 mRNA (PMID 36246901)
- [Vehicle Emissions results in increased abundance of Particulate Matter] which affects the methylation of GNAS intron (PMID 30975218)
- [Vehicle Emissions results in increased abundance of Particulate Matter] which results in increased expression of GPD1 mRNA (PMID 36246901)
- [Vehicle Emissions results in increased abundance of Particulate Matter] which results in increased expression of GPR101 mRNA (PMID 34429070)
- Dietary Fats promotes the reaction [[Gasoline co-treated with Vehicle Emissions] results in decreased expression of GPX1 mRNA] (PMID 31132127)
- [Vehicle Emissions results in increased abundance of Particulate Matter] which results in decreased expression of GPX1 mRNA (PMID 31568751)
- [GRB10 gene mutant form affects the susceptibility to Vehicle Emissions] which results in increased expression of GRB10 mRNA (PMID 21222557, 21222557)
- [Vehicle Emissions results in increased abundance of Particulate Matter] which affects the methylation of GRB10 intron (PMID 30975218)
- [GRIA3 gene mutant form affects the susceptibility to Vehicle Emissions] which results in increased expression of GRIA3 mRNA (PMID 21222557, 21222557)
- [[Ozone results in increased oxidation of Vehicle Emissions] which results in increased chemical synthesis of Aerosols] which results in increased expression of GRIN1 mRNA (PMID 25361045)
- [Vehicle Emissions co-treated with lipoteichoic acid] results in increased expression of GRIN1 mRNA (PMID 18926851)
- [[Ozone results in increased oxidation of Vehicle Emissions] which results in increased chemical synthesis of Aerosols] which results in decreased expression of GRIN2A mRNA (PMID 25361045)
- [Vehicle Emissions co-treated with lipoteichoic acid] results in increased expression of GRIN2A mRNA (PMID 18926851, 19653804)
- [Vehicle Emissions results in increased abundance of Particulate Matter] which results in increased expression of GRIN2A mRNA (PMID 34150234)
- [Vehicle Emissions co-treated with lipoteichoic acid] results in increased expression of GRIN2B mRNA (PMID 18926851)
- Vehicle Emissions promotes the reaction [lipoteichoic acid results in increased expression of GRIN2B mRNA] (PMID 19653804)
- NFE2L2 gene mutant form inhibits the reaction [Vehicle Emissions results in increased expression of GSR mRNA] (PMID 18614404)
- [Vehicle Emissions analog co-treated with Coal Tar analog co-treated with Tobacco Smoke Pollution analog] results in increased expression of GSTA1 mRNA (PMID 22935520)
- [Vehicle Emissions analog co-treated with Coal Tar analog] results in increased expression of GSTA1 mRNA (PMID 22935520)
- [Vehicle Emissions analog co-treated with Coal Tar analog co-treated with Tobacco Smoke Pollution analog] results in increased expression of GSTA2 mRNA (PMID 22935520)
- [Vehicle Emissions analog co-treated with Coal Tar analog] results in increased expression of GSTA2 mRNA (PMID 22935520)
- NFE2L2 gene mutant form inhibits the reaction [Vehicle Emissions results in increased expression of GSTA3 mRNA] (PMID 18614404)
- NFE2L2 gene mutant form inhibits the reaction [Vehicle Emissions results in increased expression of GSTM1 mRNA] (PMID 18614404)
- [Vehicle Emissions analog co-treated with Coal Tar analog co-treated with Tobacco Smoke Pollution analog] results in increased expression of GSTM5 mRNA (PMID 22935520)
- [Vehicle Emissions analog co-treated with Coal Tar analog] results in increased expression of GSTM5 mRNA (PMID 22935520)
- [Vehicle Emissions analog co-treated with Coal Tar analog co-treated with Tobacco Smoke Pollution analog] results in increased expression of GSTP1 mRNA (PMID 22935520)
- [Vehicle Emissions analog co-treated with Coal Tar analog] results in increased expression of GSTP1 mRNA (PMID 22935520)
- NFE2L2 gene mutant form inhibits the reaction [Vehicle Emissions results in increased expression of GSTP2 mRNA] (PMID 18614404)
- [Vehicle Emissions analog co-treated with Coal Tar analog co-treated with Tobacco Smoke Pollution analog] results in increased expression of GSTP2 mRNA (PMID 22935520)
- [Vehicle Emissions analog co-treated with Coal Tar analog] results in increased expression of GSTP2 mRNA (PMID 22935520)
- [Vehicle Emissions results in increased abundance of Particulate Matter] which affects the methylation of H13 intron (PMID 30975218)
- [Vehicle Emissions results in increased abundance of Particulate Matter] which affects the expression of H1F9 mRNA (PMID 36293318)
- [Vehicle Emissions results in increased abundance of Particulate Matter] which results in increased expression of H2-AA mRNA (PMID 31568751)
- [H2-M10.4 gene mutant form affects the susceptibility to Vehicle Emissions] which results in increased expression of H2-M10.4 mRNA (PMID 21222557, 21222557)
- [Vehicle Emissions results in increased abundance of Particulate Matter] which results in increased expression of HAP1 mRNA (PMID 34429070)
- [Vehicle Emissions results in increased abundance of Particulate Matter] which results in decreased expression of HAS1 mRNA (PMID 34429070)
- [Vehicle Emissions results in increased abundance of Particulate Matter] which results in decreased expression of HAX1 mRNA (PMID 36246901)
- [Vehicle Emissions results in increased abundance of Particulate Matter] which results in decreased expression of HBB-BS mRNA (PMID 31568751)
- [Vehicle Emissions results in increased abundance of Particulate Matter] which results in increased expression of HDC mRNA (PMID 34429070)
- [Vehicle Emissions results in increased abundance of Particulate Matter] which results in decreased expression of HFE mRNA (PMID 36246901)
- [Vehicle Emissions results in increased abundance of Particulate Matter] which results in increased expression of HINT2 mRNA (PMID 36246901)
- [Fatty Acids, Omega-3 deficiency co-treated with Vehicle Emissions] results in increased expression of HMGCR mRNA (PMID 29175182)
- [Vehicle Emissions results in increased abundance of Particulate Matter] which results in decreased expression of HMGCR mRNA (PMID 36246901)
- [Vehicle Emissions results in increased abundance of Particulate Matter] which results in decreased expression of HMGCS2 mRNA (PMID 30975218)
- Acetylcysteine inhibits the reaction [Vehicle Emissions analog results in increased expression of HMOX1 protein] (PMID 10975858)
- astaxanthine inhibits the reaction [[Vehicle Emissions results in increased abundance of Particulate Matter] which results in increased expression of HMOX1 mRNA] (PMID 33008094)
